Organism: Haloarcula marismortui (strain ATCC 43049 / DSM 3752 / JCM 8966 / VKM B-1809) (Halobacterium marismortui)

Member: Diphthine synthase, gene dphB (rrnAC1406), UniProt Q5V2B7, EC 2.1.1.98
  2-[(3S)-amino-3-carboxypropyl]-L-histidyl-[translation elongation factor 2] + 3 S-adenosyl-L-methionine = diphthine-[translation elongation factor 2] + 3 S-adenosyl-L-homocysteine + 3 H(+) [RHEA:36415]
  Evidence for the pathway: by sequence model

Pathway: peptidyl-diphthamide biosynthesis (protein modification) in Haloarcula marismortui (strain ATCC 43049 / DSM 3752 / JCM 8966 / VKM B-1809) (Halobacterium marismortui).
